Organism: Cenarchaeum symbiosum (strain A)

Sub-pathway: heme O from protoheme
Step 1 of 1: Protoheme IX farnesyltransferase 1, gene ctaB1 (CENSYa_0521), UniProt A0RUY7, EC 2.5.1.141
  heme b + (2E,6E)-farnesyl diphosphate + H2O = Fe(II)-heme o + diphosphate [RHEA:28070]
  Location: Cell membrane; Multi-pass membrane protein
  Function: Converts heme B (protoheme IX) to heme O by substitution of the vinyl group on carbon 2 of heme B porphyrin ring with a hydroxyethyl farnesyl side group.
  Evidence for the pathway: by sequence model
Step 1 of 1: Protoheme IX farnesyltransferase 2, gene ctaB2 (CENSYa_1991), UniProt A0RZ28, EC 2.5.1.141
  heme b + (2E,6E)-farnesyl diphosphate + H2O = Fe(II)-heme o + diphosphate [RHEA:28070]
  Location: Cell membrane; Multi-pass membrane protein
  Function: Converts heme B (protoheme IX) to heme O by substitution of the vinyl group on carbon 2 of heme B porphyrin ring with a hydroxyethyl farnesyl side group.
  Evidence for the pathway: by sequence model

Pathway: heme O biosynthesis (porphyrin-containing compound metabolism) in Cenarchaeum symbiosum (strain A).
